# SGO1 (shugoshin 1)

Organism: Homo sapiens
Source: PhosphoSitePlus regulatory sites

Modified sites with a known effect (3):
- S14 phosphorylation: LKKSFQDsLEDIKKR | process: chromatin organization, altered | note: required for proper association between the kinetochore and spindle microtubules | PMID 17621308
- T346 phosphorylation: LEEGVHLtPFRQKVS | function: molecular association, regulation; intracellular localization | process: cell cycle regulation | protein binding: PPP2CA (induced); STAG1 (induced); STAG2 (induced) | PMID 23242214; 24055156
- S507 phosphorylation: TDLCFLNsPIFKQKK | process: chromatin organization, altered | note: required for proper association between the kinetochore and spindle microtubules | PMID 17621308

Protein type: Cell cycle regulation
UniProt: Q5FBB7
